DHHC palmitoyltransferase
Organism: Homo sapiens
Source: UniProt family, family

Members (24):
1. ZDHHC1, ZDHHC11, ZDHHC11B, ZDHHC12, ZDHHC13, ZDHHC14, ZDHHC15, ZDHHC16, ZDHHC17, ZDHHC18, ZDHHC19, ZDHHC2, ZDHHC20, ZDHHC21, ZDHHC22, ZDHHC23, ZDHHC24, ZDHHC3, ZDHHC4, ZDHHC5, ZDHHC6, ZDHHC7, ZDHHC8, ZDHHC9